Reaction: formaldehyde + neomorphine + CO2 + succinate = 2-oxoglutarate + neopine + O2
Mass and charge balanced.

The same reaction in each source database:
- MetaCyc: neopine + 2-oxoglutarate + dioxygen => neomorphine + formaldehyde + succinate + CO2

Names: codeine 3-O-demethylase
EC numbers: 1.14.11.32 (codeine 3-O-demethylase)
Source identifiers: MetaCyc RXN-23590
MetaNetX MNXR200145
